Pathway figure: The association between copper transporters and the prognosis of cancer patients undergoing chemotherapy: a meta-analysis of literatures and datasets
Paper: The association between copper transporters and the prognosis of cancer patients undergoing chemotherapy: a meta-analysis of literatures and datasets. Si Sun, et al. Oncotarget. 2017 Feb 28;8(9):16036-16051. PMC5362544, F1
Possible Homo sapiens genes, matched automatically to the figure's text: ATOX1, ATP7B, ATP7A

Caption: Platinum drugs enter the cells by active CTR1 transportation. CTR1 and CTR2 ferry platinum to molecular chaperones, cell organelles and drug targets to proceeding platinum distribution or to initiate biological pathways (such as cytotoxic pathway and detoxication pathway). ATP7A and ATP7B regulate the subcellular distribution of cytosol platinum to trans Golgi network and mediate the removal of cellular platinum complex. CTR1, copper transporter 1; CTR2, copper transporter 2; ATP7A, copper-transporting p-type adenosine triphosphatases 1; ATP7B, copper-transporting p-type adenosine triphosphatases 2; TGN, trans Golgi network; GSH, glutathione; Atox1, human antioxidant protein 1; GS-X pump, glutathione S-conjugate pump.
